TGM2: pathway-derived functional interactions
Reactome functional interaction network. Organism: Homo sapiens.

- TGM2 acts on [activation] PLCB2.
- TGM2 is acted on by [expression control] CTCF.
- TGM2 is functionally linked, without direction, to [same complex, shared input] ITGA4, ITGA9, ITGB1.
- TGM2 is functionally linked, without direction, to [same complex] GNB1, GNG2.
- TGM2 is inhibited by (-) [inhibition, same complex, shared input] TBXA2R.